# Guanine nucleotide-binding protein G(t) subunit alpha-3 (gene GNAT3, UniProt A8MTJ3, HMDBP07713, locus 7q21.11); also called Gustducin alpha-3 chain

Organism: Homo sapiens
Location: Cytoplasm
General function: Involved in signal transducer activity
Specific function: Guanine nucleotide-binding protein (G protein) alpha subunit playing a prominent role in bitter and sweet taste transduction as well as in umami (monosodium glutamate, monopotassium glutamate, and inosine monophosphate) taste transduction. Transduction by this alpha subunit involves coupling of specific cell-surface receptors with a cGMP-phosphodiesterase; Activation of phosphodiesterase lowers intracellular levels of cAMP and cGMP which may open a cyclic nucleotide-suppressible cation channel leading to influx of calcium, ultimately leading to release of neurotransmitter. Indeed, denatonium and strychnine induce transient reduction in cAMP and cGMP in taste tissue, whereas this decrease is inhibited by GNAT3 antibody. Gustducin heterotrimer transduces response to bitter and sweet compounds via regulation of phosphodiesterase for alpha subunit, as well as via activation of phospholipase C for beta and gamma subunits, with ultimate increase inositol trisphosphate and increase of intracellular Calcium. GNAT3 can functionally couple to taste receptors to transmit intracellular signal:receptor heterodimer TAS1R2/TAS1R3 senses sweetness and TAS1R1/TAS1R3 transduces umami taste, whereas the T2R family GPCRs act as bitter sensors. Functions also as lumenal sugar sensors in the gut to control the expression of the Na+-glucose transporter SGLT1 in response to dietaty sugar, as well as the secretion of Glucagon-like peptide- 1, GLP-1 and glucose-dependent insulinotropic polypeptide, GIP. Thus, may modulate the gut capacity to absorb sugars, with implications in malabsorption syndromes and diet-related disorders including diabetes and obesity
Domains: G-alpha (PF00503)

## Associated metabolites
Calcium; Cyclic AMP

## Gene Ontology
Function: gtp binding; guanyl ribonucleotide binding; guanyl nucleotide binding; purine nucleotide binding; signal transducer activity; molecular transducer activity; binding; nucleotide binding
Process: g-protein coupled receptor protein signaling pathway; cell surface receptor linked signaling pathway; signaling pathway; signaling; signal transduction; regulation of cellular process; regulation of biological process; biological regulation

## References
PMID 15489334, PMID 12690205, PMID 12853948, PMID 8015379, PMID 11917125, PMID 16728727, PMID 17021831, PMID 17724330, PMID 17724332